Drug: Zongertinib (JAN/USAN/INN)
KEGG drug D12879
Also called: Hernexeos (TN)

Properties
- Formula: C29H29N9O2
- Exact mass: 535.2444
- Mol weight: 535.60

Efficacy
- Antineoplastic, Receptor tyrosine kinase inhibitor

Diseases
- Non-squamous non-small cell lung cancer (HER2 activating mutation)

Targets
- ERBB2 (HER2, CD340)

Pathways of the targets
- EGFR tyrosine kinase inhibitor resistance (hsa01521)
- ErbB signaling pathway (hsa04012)
- Pathways in cancer (hsa05200)
- Non-small cell lung cancer (hsa05223)

Networks
- ERK signaling (cancer) (nt06210)
- Non-small cell lung cancer (nt06266)

Class
- Antineoplastic
- DG01918  Tyrosine kinase inhibitor
- DG01917  Receptor tyrosine kinase inhibitor

Classification
- Anatomical Therapeutic Chemical (ATC) classification > L ANTINEOPLASTIC AND IMMUNOMODULATING AGENTS > L01 ANTINEOPLASTIC AGENTS > L01E PROTEIN KINASE INHIBITORS > L01EH Human epidermal growth factor receptor 2 (HER2) tyrosine kinase inhibitors > L01EH04 Zongertinib
- Therapeutic category of drugs in Japan > 4  Agents affecting cellular function > 42  Antineoplastics > 429  Miscellaneous > 4291  Other Antitumors
- Drug groups > Antineoplastic > DG01918  Tyrosine kinase inhibitor > DG01917  Receptor tyrosine kinase inhibitor
- Target-based classification of drugs > Protein kinases > Receptor tyrosine kinases (RTK) > EGFR family > ERBB2 (HER2, CD340)
- New drug approvals in the USA [br08319.html] > New molecular entities and new therapeutic biological products
- New drug approvals in Japan [br08318.html] > Drugs with new active ingredients
- New drug approvals in the USA, Europe and Japan [br08328.html] > Approval dates by FDA, EMA and PMDA
- Pharmacogenomic biomarkers [br08341.html] > Somatic variations in targeted cancer therapies

Comment
- Therapeutic category: 4291
- ATC code: L01EH04
- Product: D12879<JP/US>

Cross-references
- CAS: 2728667-27-2
- PubChem: 497621292
